7-cyano-7-deazaguanine biosynthesis in Rickettsia typhi (strain ATCC VR-144 / Wilmington)

Class: Purine metabolism

Member: 7-cyano-7-deazaguanine synthase, gene queC (RT0689), UniProt Q68W43, EC 6.3.4.20
  7-carboxy-7-carbaguanine + NH4(+) + 2 ATP => 7-cyano-7-carbaguanine + 2 AMP + 2 diphosphate + 2 H(+) [RHEA:27982]
  7-carboxy-7-carbaguanine + ATP + H(+) => 7-carboxyadenylyl-7-carbaguanine + diphosphate [RHEA:85175]
  7-carboxyadenylyl-7-carbaguanine + NH4(+) => 7-amido-7-carbaguanine + AMP + 2 H(+) [RHEA:85179]
  7-amido-7-carbaguanine + ATP => 7-iminomethyladenylyl-7-carbaguanine + diphosphate [RHEA:85183]
  7-iminomethyladenylyl-7-carbaguanine => 7-cyano-7-carbaguanine + AMP + H(+) [RHEA:85187]
  Cofactors: Zn(2+)
  Evidence for the pathway: by sequence model
Member: 6-carboxy-5,6,7,8-tetrahydropterin synthase, gene queD (RT0169), UniProt Q68XI9, EC 4.1.2.50
  7,8-dihydroneopterin 3'-triphosphate + H2O => 6-carboxy-5,6,7,8-tetrahydropterin + triphosphate + acetaldehyde + 2 H(+) [RHEA:27966]
  Cofactors: Zn(2+)
  Function: Catalyzes the conversion of 7,8-dihydroneopterin triphosphate (H2NTP) to 6-carboxy-5,6,7,8-tetrahydropterin (CPH4) and acetaldehyde. This reaction is the second step in the biosynthesis of 7-cyano-7-deazaguanine (preQ(0)), an intermediate in the biosynthesis of the 7-deazapurine nucleoside queuosine.
  Evidence for the pathway: by similarity
